Organism: Homo sapiens
Source: CORUM
Cell line: CHO cells
Purification: coimmunoprecipitation
Reference: PMID 19329486

Subunits (2):
- MC2R (melanocortin 2 receptor): Adrenocorticotropic hormone receptor
- MRAP2 (melanocortin 2 receptor accessory protein 2): Melanocortin-2 receptor accessory protein 2

Complex: MC2R-MRAP2 complex
MRAP and MRAP2 can interact with all 5 melanocortin receptors (MCRs). This interaction results in MC2R surface expression and signaling. In contrast, MRAP and MRAP2 can reduce MC1R, MC3R, MC4R, and MC5R responsiveness to [Nle4,D-Phe7]alpha-melanocyte-stimulating hormone (NDP-MSH) (PMID: 19329486). The presence of melanocortin 2 receptors (MC2Rs) on the plasma membrane requires the presence of either MC2R accessory protein (MRAP) or MRAP2, which are homologous accessory proteins. Whereas MRAP was essential for activation of MC2R signaling, MRAP2 was an endogenous inhibitor that competed with MRAP for binding to MC2R and decreased the potency of adrenocorticotropic hormone (ACTH), the endogenous agonist for MC2Rs, in stimulating the production of adenosine 3',5'-monophosphate (cAMP). ACTH bound with high affinity to MC2Rs in the presence of MRAP, but not MRAP2 (PMID: 20371771).
Functions: G protein-coupled receptor signaling pathway; negative regulation of adenylate cyclase-activating G protein-coupled receptor signaling pathway
